Data on one enzyme class from the literature (BRENDA) (part 1 of 7)
Reaction and mechanism in Homo sapiens: endonucleolytic cleavage to 5'-phosphodinucleotide and 5'-phosphooligonucleotide end-products (Glu128 is required for activity, contains conserved sequence LEDFXR, endonuclease activity) [Yusifov 2000]
Natural substrates and products in Homo sapiens: double-stranded DNA + H2O -> 5'-phosphooligonucleotides + ? (predominantly by a single-stranded nicking mechanism in the presence of both Ca2+ and Mg2+) [Dwyer 1999]; double-stranded DNA + H2O -> 5'-phosphooligonucleotides + ? [Takeshita 1997, Yasuda 1990, Ito 1984, Murai 1978, Baranovskii 2004]; double-stranded DNA + H2O -> 5'-phosphooligonucleotides + ? (product: double-strand breaks occure more rapidly in the presence of Ca2+) [Love 1979]; double-stranded DNA + H2O -> 5'-phosphooligonucleotides + ? (hydrolysis of both double- and single-stranded DNA) [Funakoshi 1977]; dsDNA + H2O -> 5'-phosphodinucleotide + 5'-phosphooligonucleotide [Shiokawa 2001]; DNase I is not involved in aopoptosis, but DNase lambda is [Shiokawa 2001]; dsDNA + H2O -> ? [Yatouji 2000]
Substrates and products in Homo sapiens: linearized plasmid-DNA + H2O -> 5'-phosphooligonucleotides + H2O [Dwyer 1999, Pan 1997]; p-nitrophenyl phenylphosphonate + H2O -> p-nitrophenol + phenylphosphoric acid [Dwyer 1999, Pan 1997]; supercoiled plasmid DNA + H2O -> linear DNA + ? (product: formation of a relaxed circle that subsequently converts to linear DNA if it is nicked on the other strand at the same position) [Dwyer 1999, Pan 1997]; 190mer DNA fragment + H2O -> 5'-phosphooligonucleotides + ? [Pan 1997]; DNA + H2O -> 5'-phosphooligonucleotides + ? (degrades native DNA 2times faster than denatured DNA) [Yasuda 1990, Ito 1984]; heat-denatured DNA + H2O -> 5'-phosphooligonucleotides + ? [Yasuda 1990, Ito 1984, Funakoshi 1977]; poly(dA) + H2O -> 5'-phosphooligonucleotides + ? [Ito 1984]; poly(dT) + H2O -> 5'-phosphooligonucleotides + ? [Ito 1984]; DNA + H2O -> 5'-phosphooligonucleotides + ? [Love 1979, Funakoshi 1977, DiRienzo 2009]; DNA + H2O -> 5'-phosphooligonucleotides + ? (degrades native DNA 4-5times faster than denatured DNA; product: mainly nucleotides larger than pentanucleotides) [Murai 1978]; relaxed circular plasmid DNA + H2O -> 5'-phosphooligonucleotides + ? [Murai 1978]; supercoiled plasmid DNA + H2O -> linear DNA + ? [Funakoshi 1977]; DNA + H2O -> 5'-phosphodinucleotides + 5'-phosphooligonucleotides [Yusifov 2000]; dsDNA + H2O -> 5'-phosphodinucleotide + 5'-phosphooligonucleotide (in presence of Mg2+ and Ca2+ under neutral conditions; product: production of 3'-OH and 5'-phosphate ends) [Shiokawa 2001]; supercoiled DNA + H2O -> 5'-phosphodinucleotide + 5'-phosphooligonucleotide (in presence of Mg2+ and Ca2+ under neutral conditions; product: production of 3'-OH and 5'-phosphate ends) [Shiokawa 2001]; dsDNA + H2O -> 5'-phosphodinucleotide + 5'-phosphooligonucleotide (predominant single-strand nicking in presence of Mg2+ and Ca2+) [Tsutsumi 2002]; (pC)10 + H2O -> ? [Babina 2004]; d(pA)10 + H2O -> ? [Babina 2004]; d(pApCpTpApCpApGpTpCpTpApCpA) + H2O -> ? [Babina 2004]; d(pGpGpCpApCpTpTpApC) + H2O -> ? [Babina 2004]; d(pT)10 + H2O -> ? [Babina 2004]; d(pTpApGpApApGpApTpCpApApA) + H2O -> ? [Babina 2004]; double-stranded DNA + H2O -> 5'-phosphooligonucleotides + ? [Babina 2004, Fukano 2009, Martínez Valle 2008]; double-stranded DNA + H2O -> 5'-phosphooligonucleotides + ? (DNase I activity was assayed in serum of acute myocardial infarction (AMI). Compared to the control groups the level of DNase I was 2fold higher within 3 hours of the onset of symptoms) [Kawai 2004]
Substrates and products in Homo sapiens: double-stranded DNA + H2O -> ? [Fujihara 2006b]; double-stranded DNA + H2O -> 5'-phosphooligonucleotides + ? (DNase I acts as a transcription activator of the fas gene by direct binding to its promoter) [Oliveri 2004]; double-stranded DNA + H2O -> 5'-phosphooligonucleotides + ? (the N-terminal fragment of gelsolin disrupts the actin-DNase I interaction in vitro. Colfilin stabilizes the actin-DNase I complex preventing release of DNaseI from actin by gelosin in vitro) [Chhabra 2005]; salmon testis DNA + H2O -> 5'-phosphooligonucleotides + ? [Fujihara 2008]; DNA + H2O -> 5'-phosphooligonucleotides + ? (complementary DNA S2 allowed to hybridize with S1 forms DNA duplexes (the substrate for DNase I) on gold nanoparticles) [Zhao 2008]; HMIP-2 + H2O -> ? (identifies three tissue-specific DNase I hypersensitive sites in the core intergenic interval) [Wahlberg 2009]
Metals and ions in Homo sapiens: Ca2+ (activation synergistic with Mg2+) [Dwyer 1999, Pan 1997, Love 1979, Murai 1978, Funakoshi 1977]; Mg2+ (activation synergistic with Ca2+) [Dwyer 1999, Pan 1997, Love 1979, Murai 1978, Funakoshi 1977]; Mn2+ (employs more of the cutting mechanism of supercoiled plasmid-DNA) [Dwyer 1999]; Ca2+ (stabilizing enzyme structure) [Felten 1999]; Mg2+ (required for stabilizing the enzyme structure) [Felten 1999]; Ca2+ [Yasuda 1990, Ito 1984, Tsutsumi 2002]; Co2+ (activation at 10 mM) [Yasuda 1990]; Mg2+ (activation at 10 mM, 2fold activation, if 1 mM CaCl2 is added) [Yasuda 1990]; Mn2+ (activation at 10 mM) [Yasuda 1990]; Co2+ [Ito 1984, Murai 1978]; Mg2+ [Ito 1984, Yatouji 2000, Tsutsumi 2002]; Mn2+ [Murai 1978]; Zn2+ [Murai 1978]; Mg2+ (optimal concentration 5 mM) [Funakoshi 1977]; Mn2+ (120% activity of Mg2+ activated enzyme at 10 mM) [Funakoshi 1977]; Mg2+ (dependent on, can be replaced by Mn2+) [Yusifov 2000]; Mn2+ (dependent on, can be replaced by Mg2+) [Yusifov 2000]; NaCl (activates at concentrations up to 40 mM) [Yusifov 2000]; Ca2+ (activates, DNase I is a Ca2+/Mg2+-dependent enzyme, synergism) [Shiokawa 2001]; Co2+ (activates) [Shiokawa 2001]; Mg2+ (activates, DNase I is a Ca2+/Mg2+-dependent enzyme, synergism) [Shiokawa 2001]; Mn2+ (activates) [Shiokawa 2001]; Ca2+ (highest activity at 5 mM, but only 50% activtiy compared to Mg2+) [Babina 2004]; Cu2+ (highest activity at 5 mM, but only 40% activtiy compared to Mg2+) [Babina 2004]; Mg2+ (highest activity at 5 mM) [Babina 2004]; Mn2+ (highest activity at 5 mM) [Babina 2004]; NaCl (highest activity at 100 mM) [Babina 2004]; Zn2+ (highest activity at 5 mM, but only 40% activtiy compared to Mg2+) [Babina 2004]; Ca2+ (1 mM optimal concentration) [Baranovskii 2004]; Mg2+ (10 mM optimal concentration) [Baranovskii 2004]; Mg2+ (DNA fragmentation by digestion with DNase I in the presence of Mg2+ followed by blunting with the Klenow fragment improves the yield of small DNA fragments by 4fold as compared to the reaction with DNase I in the presence of Mn2+. In the case of using Mg2+ as a cofactor, DNase I attacks each strand of dsDNA independently) [Fukano 2009]; Mn2+ (DNA fragmentation by digestion with DNase I in the presence of Mn2+ followed by blunting with T4 DNA polymerase is 4fold less effective than the reaction with DNase I in the presence of Mg2+. In the reaction with DNase I in the presence of Mn2+, one molecule of DNA is completely cleaved to produce two molecules of DNA) [Fukano 2009]
Activators (+) in Homo sapiens: okadaic acid (10 nM, increases accessibility to DNA in chromatin of carcinoma cells, changes the chromatin supraorganization to a more homgenous and fine chromatin texture as compared to control cells, causes apoptosis after exposure longer than 6 h, no effect on CEM-VLB100 cells) [Yatouji 2000]; Mg2+ (stimulation, required for activity of mutant Q9R/E13R/N74K) [Song 2022]; Mn2+ (stimulation, required for activity of mutant Q9R/E13R/N74K) [Song 2022]
Inhibitors (-) in Homo sapiens: NaCl (10fold lower activity at 150 mM) [Dwyer 1999]; EGTA [Takeshita 1997]; G-actin [Takeshita 1997]; NaCl (50% inhibition at 60 mM, mutated enzyme less sensitive against increased salt concentrations) [Pan 1997]; EDTA [Yasuda 1990, Baranovskii 2004]; EGTA (inhibition at 1 mM) [Yasuda 1990]; G-actin (50% inhibition at 0.002 mg/ml) [Yasuda 1990]; NaCl (decreasing activity with increasing ionic strength) [Yasuda 1990]; 2-mercaptoethanol (inhibition after treatment with EGTA) [Love 1979]; EDTA (50% inhibition at 0.3 mM) [Love 1979]; NaCl (50% inhibition at 80 mM and pH 5.8 and at 165 mM and pH 7.0) [Love 1979]; Zn2+ (complete inhibition at 1 mM) [Love 1979]; G-actin (15% inactivation at 0.004 mg) [Murai 1978]; Ca2+ (80% inhibition at 0.1 mM) [Funakoshi 1977]; EGTA (activity inhibited) [Funakoshi 1977]; G-actin (complete inhibition at 0.001 mg) [Funakoshi 1977]; iodoacetate (complete inhibition) [Funakoshi 1977]; NaCl (inhibitory at concentrations above 80 mM) [Yusifov 2000]; aurintricarboxylic acid (i.e ATA, a general inhibitor of nucleases, weak inhibition) [Shiokawa 2001]; G-actin (specific, strong inhibition) [Shiokawa 2001]; Ni2+ [Shiokawa 2001]; Zn2+ [Shiokawa 2001, Martínez Valle 2008]; gamma-actin [Baranovskii 2004, Fujihara 2006b]; G-actin (heat labile inhibitor of DNase 1, released from white blood cells and platelets. Binds to and almost completely inhibits the nucleolytic activity of DNase 1. Inhibition of DNase 1 by actin (about 95% inhibition at equimolar ratio) requires ATP and leads both to the inhibition of DNase 1 and the depolymerization of the actin) [Martínez Valle 2008]; is resistant to trypsin [Fujihara 2008]; heparin (directly inhibits recombinant DNase1/3) [Napirei 2009]; actin (inhibits the DNA-nicking activity of DNAse I/CdtB chimera) [DiRienzo 2009]; G-actin has no effect on the ability of CdtB/DNAse I chimera to convert supercoiled DNA to relaxed and linear forms [DiRienzo 2009]; 2-(4-amidinophenyl)-6-indolecarbamidine (significantly inhibits DNase I activity) [Zhao 2008]; efficiency of cleavage of DNA duplex on gold nanoparticles by DNase I is about 82% whereas the cleavage efficiency in solution phase at the same conditions is nearly 100%. Cleavage efficiencies using Pb2+-mediated DNA enzyme on gold nanoparticles and in solution phase are about 55% and 95%, respectively [Zhao 2008]; NaCl (activity of wild-type is partly repressed at 0.1 M. Mutant Q9R/E13R/N74K exhibits hyperactive DNA-cutting activity in the presence of up to 1 M NaCl) [Song 2022]
Ki in Homo sapiens: 0.0000013 mM for gamma-actin [Baranovskii 2004]
KM in Homo sapiens: 0.0037 mM for d(pTpApGpApApGpApTpCpApApA) (20 mM Tris-HCl pH 7.5, 5 mM MgCl2, 1 mM EDTA, 37°C) [Babina 2004]; 0.0042 mM for d(pA)10 (20 mM Tris-HCl pH 7.5, 5 mM MgCl2, 1 mM EDTA, 37°C) [Babina 2004]; 0.005 mM for (pC)10 (20 mM Tris-HCl pH 7.5, 5 mM MgCl2, 1 mM EDTA, 37°C) [Babina 2004]; 0.0053 mM for d(pApCpTpApCpApGpTpCpTpApCpA) (20 mM Tris-HCl pH 7.5, 5 mM MgCl2, 1 mM EDTA, 37°C) [Babina 2004]; 0.0056 mM for d(pT)10 (20 mM Tris-HCl pH 7.5, 5 mM MgCl2, 1 mM EDTA, 37°C) [Babina 2004]; 0.0072 mM for d(pGpGpCpApCpTpTpApC) (20 mM Tris-HCl pH 7.5, 5 mM MgCl2, 1 mM EDTA, 37°C) [Babina 2004]
kcat in Homo sapiens: 0.0492 s-1 for d(pGpGpCpApCpTpTpApC) (20 mM Tris-HCl pH 7.5, 5 mM MgCl2, 1 mM EDTA, 37°C) [Babina 2004]; 106.6 s-1 for d(pA)10 (20 mM Tris-HCl pH 7.5, 5 mM MgCl2, 1 mM EDTA, 37°C) [Babina 2004]; 136.6 s-1 for d(pTpApGpApApGpApTpCpApApA) (20 mM Tris-HCl pH 7.5, 5 mM MgCl2, 1 mM EDTA, 37°C) [Babina 2004]; 167 s-1 for (pC)10 (20 mM Tris-HCl pH 7.5, 5 mM MgCl2, 1 mM EDTA, 37°C) [Babina 2004]; 453.3 s-1 for d(pGpGpCpApCpTpTpApC) (20 mM Tris-HCl pH 7.5, 5 mM MgCl2, 1 mM EDTA, 37°C) [Babina 2004]; 493.3 s-1 for (pC)10 (20 mM Tris-HCl pH 7.5, 5 mM MgCl2, 1 mM EDTA, 37°C) [Babina 2004]; 703.3 s-1 for d(pApCpTpApCpApGpTpCpTpApCpA) (20 mM Tris-HCl pH 7.5, 5 mM MgCl2, 1 mM EDTA, 37°C) [Babina 2004]; 713 s-1 for d(pT)10 (20 mM Tris-HCl pH 7.5, 5 mM MgCl2, 1 mM EDTA, 37°C) [Babina 2004]
Specific activity in Homo sapiens: 0.008 µmol/min/mg (as plasmid nicking activities in the presence of both Mg2+ and Ca2+ for a DNaseI-Fc fusion protein) [Dwyer 1999]; 0.096 µmol/min/mg (as plasmid nicking activities in the presence of both Mg2+ and Ca2+) [Dwyer 1999]; units defined as absorbance at 260 nm/ml assay solution [Yasuda 1990, Ito 1984]; 1683 units/mg protein [Yasuda 1990, Ito 1984]; 0.033 µmol/min/mg [Funakoshi 1977]; RT-PCR-based and immunohistochemic detection and quantification [Tsutsumi 2002]; enzymatic activity assay for determination of enzyme stability. Method bases on a colorimetric endpoint activity assay using degradation of a DNA/methyl green complex and is feasible on an automated analyzer system within a rather short time [Lichtinghagen 2006]; microtiter plate assay for quantification of enzyme activity in biological fluids. Assay is based on hydrolysis of 974 bp PCR product labeled with biotynilated forward and fluorescein-labeled reverse primers. Urine samples give an activity of 1.49 U/ml, blood plasma of 0.36 U/ml [Cherepanova 2007]
Function in Homo sapiens: physiological function (in uninduced K-562 cells, several sites within HMIP-2 show sensitivity to DNase I above background levels. When cells are induced to differentiate, the region shows a general increase in DNase I sensitivity: 3 sites refer to here as HBS1L-MYB HS1, HS2, and HS3, in particular, show a marked increase in sensitivity compared with background levels. DNase I sensitivity also increases for betaHS2 and betaHS3 controls. HBS1L-MYB HS1, HS2, and HS3 also show stronger sensitivity to DNase I than the betaHS3 control, thereby reaching a threshold level for hypersensitivity. No difference in DNase I sensitivity for NEFM in uninduced and induced K-562 cells. BetaHS2 is not sensitive to DNase I in Jurkat cells. Jurkat cells show similar background levels and generally, a similar DNase I sensitivity profile to induced K562 cells, but with much less sensitivity at HBS1L-MYB HS1, HS2, and HS3. The strongest sensitivity to DNase I in Jurkat cells coincides with the putative promoter region of the alternative HBS1L exon (exon 1a), which shows a low degree of sensitivity in K-562 cells (both uninduced and induced)) [Wahlberg 2009]
Expression in Homo sapiens: up-regulated (significant increase of DNase I activity in cases of intrauterine growth restriction. Increase in DNase I activity over a certain threshold indicates presence of pathological processes in the organism) [Ershova 2017]
Localisation in Homo sapiens: extracellular (secreted into urine) [Takeshita 1997, Yasuda 1990, Ito 1984, Murai 1978]; extracellular (secreted into duodenal juice) [Funakoshi 1977]; extracellular [Yusifov 2000, Shiokawa 2001, Tsutsumi 2002, Babina 2004]; nucleus [Yatouji 2000]; cytoplasm [Tsutsumi 2002]; secretory granule (exocrine) [Tsutsumi 2002]
Source tissue in Homo sapiens: urine [Takeshita 1997, Yasuda 1990, Ito 1984, Murai 1978, Cherepanova 2007, Krasnorutskii 2008]; cell culture [Pan 1997, Fujihara 2006b, Chhabra 2005]; pancreas [Love 1979, Fujihara 2008]; serum [Love 1979, Kawai 2004, Zhu 2014]; duodenal juice [Funakoshi 1977]; tear [Yusifov 2000]; kidney (high expression level) [Shiokawa 2001]; tissue distribution of enzymes of the DNase I family, complete overview [Shiokawa 2001]; pancreas (very high expression level) [Shiokawa 2001]; small intestine (high expression level) [Shiokawa 2001]; CCRF-CEM cell (leukemic cells) [Yatouji 2000]; CEM-VLB100 cell (multi-drug resistant cell line) [Yatouji 2000]; chief cell (enzyme secretion) [Tsutsumi 2002]; gastric fundus [Tsutsumi 2002]; secretion of enzyme is controlled by the chief cells in the stomach [Tsutsumi 2002]; stomach [Tsutsumi 2002]; tela submucosa [Tsutsumi 2002]; milk [Babina 2004]; K-562 cell [Oliveri 2004, Wahlberg 2009]; plasma [Cherepanova 2007]; serum (systemic lupus erythematosus patients have lower serum DNase 1 activity compared with healthy controls) [Martínez Valle 2008]; urine (10 phenotypes) [Martínez Valle 2008]; pancreas (from homozygote subjects) [Takeshita 2009]; serum (DNase1/3) [Napirei 2009]; a fraction of abzymes from autoimmune patients hydrolyzing both DNA and RNA can contain a subfraction of antibodies against DNase I [Krasnorutskii 2008]; erythroid cell [Wahlberg 2009]; JURKAT cell [Wahlberg 2009]; blood plasma (blood plasma of 40 non-pregnant women, 40 healthy pregnant women (over 37 weeks) and 40 pregnant women with a diagnosis of intrauterine growth restriction) [Ershova 2017]
Post-translational modification in Homo sapiens: glycoprotein (phosphoglycoprotein) [Felten 1999]; glycoprotein (contains fucose, mannose, galactose, glucosamine, sialic acid) [Yasuda 1990]; glycoprotein [Ito 1984, Babina 2004]; glycoprotein (enzyme contains 2 potential N-glycosylation sites) [Shiokawa 2001]; proteolytic modification (enzyme sequence contains a precursor peptide) [Shiokawa 2001]; glycoprotein (11.8% carbohydrate content) [Baranovskii 2004]
Variants in Homo sapiens: Q9R/E13R/N74K (most hyperactive variant, 35fold more active than wild type enzyme) [Pan 1997]; E128W (point mutation by sequential PCR steps, altered secondary structure, 80% reduced activity compared to the wild-type enzyme) [Yusifov 2000]; H84C (point mutation by sequential PCR steps, very slightly increased activity) [Yusifov 2000]; H84W (point mutation by sequential PCR steps, altered secondary structure, very slightly increased activity) [Yusifov 2000]; analysis of genetic polymorphisms and correlation between genotype and its activity. Study on allele frequencies in DNase1 polymorphisms and polymorphisms in intron 4, designated HumDN1 [Fujihara 2007]; an A to G transversion in exon 2 at position 172 of the coding sequence in two female systemic lupus erythematosus patients. The mutations result in a replacement of lysine (AAG) with a stop signal (TAG) at residue 5, which results in an inactivated DNAse 1. The two patients have substantially lower levels of DNase 1 activity in the sera than other systemic lupus erythematosus patients without the DNase 1 mutation or healthy controls. Titer of IgG against nucleosomal antigens is 7-8 times higher in patients with the DNase 1 mutation than in other systemic lupus erythematosus patients and 70-80 times higher in the patients with the mutation than in normal controls [Martínez Valle 2008]; Q244R (polymorphism of DNase 1, is associated with systemic lupus erythematosus susceptibility but is not correlated with DNase 1 activity) [Martínez Valle 2008]; N106Q (enzyme activity is lower than that of the wild-type, is unstable to heat and less resistant to trypsin) [Fujihara 2008]; N18Q (enzyme activity is lower than that of the wild-type, is unstable to heat and less resistant to trypsin) [Fujihara 2008]; N18Q/N106Q (enzyme activity is lower than those of the single mutants, is unstable to heat and is the most sensitive to trypsin) [Fujihara 2008]; Q222R (single nucleotide polymorphism in exon 8, is associated with several diseases. Gene DNASE1-1 is more common in Africans and gene DNASE1-2 is more common in Caucasians. Optimum pH for the DNase I type-1 enzyme is 6.75, while that for the type-2 enzyme is 6.5. Activity of the DNase I type-2 enzyme is 1.33times higher than that of the type-1 enzyme. The type-1 enzyme is heat labile when compared to the type-2 enzyme) [Takeshita 2009]; G55R (adds DNA contact residues, increases the specific activity of the hybrid protein) [DiRienzo 2009]; L62E (added a metal ion-binding residue, increases the specific activity of the hybrid protein) [DiRienzo 2009]
Variants in Homo sapiens: R100E (adds a residue that hydrogen bonds to the catalytic H160 in DNAse I, increases the specific activity of the hybrid protein) [DiRienzo 2009]; S99Y (adds DNA contact residues, increases the specific activity of the hybrid protein) [DiRienzo 2009]; V134R (adds DNA contact residues, increases the specific activity of the hybrid protein) [DiRienzo 2009]; A224del relative activity secreted from transiently transfected COS-7 cells assayed by the single radial enzyme diffusion method (wild type activity = 1.0) 0.69, relative thermal stability (activity measured after incubation of the cells for 20 min at 50°C) 0.52 [Yasuda 2010]; A224P also naturally occuring mutation, ID number (NCBI database): rs8176939, relative activity secreted from transiently transfected COS-7 cells assayed by the single radial enzyme diffusion method (wild type activity = 1.0) 0.23, relative thermal stability (activity measured after incubation of the cells for 20 min at 50°C) 0.36 [Yasuda 2010]; C209Y also naturally occuring mutation, ID number (NCBI database): rs8176939, relative activity secreted from transiently transfected COS-7 cells assayed by the single radial enzyme diffusion method (wild type activity = 1.0) 0.24, relative thermal stability (activity measured after incubation of the cells for 20 min at 50°C) 0.23 [Yasuda 2010]; E13D also naturally occuring mutation, ID number (NCBI database): rs34907394, relative activity secreted from transiently transfected COS-7 cells assayed by the single radial enzyme diffusion method (wild type activity = 1.0) 1.35, relative thermal stability (activity measured after incubation of the cells for 20 min at 50°C) 1.0 [Yasuda 2010]; G105A relative activity secreted from transiently transfected COS-7 cells assayed by the single radial enzyme diffusion method (wild type activity = 1.0) 1.05, relative thermal stability (activity measured after incubation of the cells for 20 min at 50°C) 0.68 [Yasuda 2010]; G105K relative activity secreted from transiently transfected COS-7 cells assayed by the single radial enzyme diffusion method (wild type activity = 1.0) 3.27, relative thermal stability (activity measured after incubation of the cells for 20 min at 50°C) 0.64 [Yasuda 2010]; G105R also naturally occuring mutation, ID number (NCBI database): rs176919, relative activity secreted from transiently transfected COS-7 cells assayed by the single radial enzyme diffusion method (wild type activity = 1.0) 3.22, relative thermal stability (activity measured after incubation of the cells for 20 min at 50°C) 0.63 [Yasuda 2010]
Variants in Homo sapiens: G240D also naturally occuring mutation, ID number (NCBI database): rs8176924, relative activity secreted from transiently transfected COS-7 cells assayed by the single radial enzyme diffusion method (wild type activity = 1.0) 1.46, relative thermal stability (activity measured after incubation of the cells for 20 min at 50°C) 0.56 [Yasuda 2010]; K18Term termination codon at triplet 18, also naturally occuring mutation, no activity detected [Yasuda 2010]; L186L also naturally occuring mutation, ID number (NCBI database): rs8176920, relative activity secreted from transiently transfected COS-7 cells assayed by the single radial enzyme diffusion method (wild type activity = 1.0) 0.8, relative thermal stability (activity measured after incubation of the cells for 20 min at 50°C) 1.0 [Yasuda 2010]; P132A also naturally occuring mutation, ID number (NCBI database): rs1799891, relative activity secreted from transiently transfected COS-7 cells assayed by the single radial enzyme diffusion method (wild type activity = 1.0) 2.10, relative thermal stability (activity measured after incubation of the cells for 20 min at 50°C) 0.93 [Yasuda 2010]; P197A also naturally occuring mutation, ID number (NCBI database): rs34186031 [Yasuda 2010]; P197S also naturally occuring mutation, ID number (NCBI database): rs34186031, relative activity secreted from transiently transfected COS-7 cells assayed by the single radial enzyme diffusion method (wild type activity = 1.0) 2.03, relative thermal stability (activity measured after incubation of the cells for 20 min at 50°C) 0.75 [Yasuda 2010]; Q222E relative activity secreted from transiently transfected COS-7 cells assayed by the single radial enzyme diffusion method (wild type activity = 1.0) 0.26, relative thermal stability (activity measured after incubation of the cells for 20 min at 50°C) 1.0 [Yasuda 2010]; Q222K relative activity secreted from transiently transfected COS-7 cells assayed by the single radial enzyme diffusion method (wild type activity = 1.0) 0.71, relative thermal stability (activity measured after incubation of the cells for 20 min at 50°C) 1.0 [Yasuda 2010]; Q222L relative activity secreted from transiently transfected COS-7 cells assayed by the single radial enzyme diffusion method (wild type activity = 1.0) 0.17, relative thermal stability (activity measured after incubation of the cells for 20 min at 50°C) 0.81 [Yasuda 2010]; Q222R also naturally occuring mutation, ID number (NCBI database): rs1053874, relative activity secreted from transiently transfected COS-7 cells assayed by the single radial enzyme diffusion method (wild type activity = 1.0) 0.48, relative thermal stability (activity measured after incubation of the cells for 20 min at 50°C) 1.2 [Yasuda 2010]
Variants in Homo sapiens: Q35A relative activity secreted from transiently transfected COS-7 cells assayed by the single radial enzyme diffusion method (wild type activity = 1.0) 0.39, relative thermal stability (activity measured after incubation of the cells for 20 min at 50°C) 0.55 [Yasuda 2010]; Q35E relative activity secreted from transiently transfected COS-7 cells assayed by the single radial enzyme diffusion method (wild type activity = 1.0) 0.79, relative thermal stability (activity measured after incubation of the cells for 20 min at 50°C) 0.53 [Yasuda 2010]; Q35H also naturally occuring mutation, relative activity secreted from transiently transfected COS-7 cells assayed by the single radial enzyme diffusion method (wild type activity = 1.0) 0.60, relative thermal stability (activity measured after incubation of the cells for 20 min at 50°C) 0.60 [Yasuda 2010]; Q38H naturally occuring mutation, ID number (NCBI database): rs4554238 [Yasuda 2010]; Q9E also naturally occuring mutation, relative activity secreted from transiently transfected COS-7 cells assayed by the single radial enzyme diffusion method (wild type activity = 1.0) about 0.35 [Yasuda 2010]; R185C naturally occuring mutation [Yasuda 2010]; R21S also naturally occuring mutation, ID number (NCBI database): rs8176927, relative activity secreted from transiently transfected COS-7 cells assayed by the single radial enzyme diffusion method (wild type activity = 1.0) 1.75, relative thermal stability (activity measured after incubation of the cells for 20 min at 50°C) 0.96 [Yasuda 2010]; R85A no activity detected [Yasuda 2010]; R85G also naturally occuring mutation, ID number (NCBI database): rs8176928, no activity detected [Yasuda 2010]; R85K relative activity secreted from transiently transfected COS-7 cells assayed by the single radial enzyme diffusion method (wild type activity = 1.0) 0.87, relative thermal stability (activity measured after incubation of the cells for 20 min at 50°C) 0.56 [Yasuda 2010]; V82M also naturally occuring mutation [Yasuda 2010]; V89A relative activity secreted from transiently transfected COS-7 cells assayed by the single radial enzyme diffusion method (wild type activity = 1.0) 0.21, relative thermal stability (activity measured after incubation of the cells for 20 min at 50°C) 0.53 [Yasuda 2010]; V89L relative activity secreted from transiently transfected COS-7 cells assayed by the single radial enzyme diffusion method (wild type activity = 1.0) 0.55, relative thermal stability (activity measured after incubation of the cells for 20 min at 50°C) 0.33 [Yasuda 2010]

Enzyme: EC 3.1.21.1: deoxyribonuclease I.
KEGG pathways: Purine metabolism
Protein in Homo sapiens: studied in [Dwyer 1999, Felten 1999, Takeshita 1997, Pan 1997, Yasuda 1990, Ito 1984, Love 1979, Murai 1978, Funakoshi 1977, Yusifov 2000, Yatouji 2000, Tsutsumi 2002, Babina 2004, Baranovskii 2004, Kawai 2004, Oliveri 2004, Chhabra 2005, Cherepanova 2007, Fukano 2009, Martínez Valle 2008, Takeshita 2009, Napirei 2009, Boyano 2008b, Krasnorutskii 2008, Zhao 2008]; studied in [Wahlberg 2009, Dou 2013, Skiljevic 2013, Zhu 2014]; DNASE1 (P24855) (different enzyme types of the human DNase I family: DNase I, DNase X, DNase lambda, and DNASIL2) [Shiokawa 2001]; DNASE1 (P24855) [Fujihara 2006b, Fujihara 2008, DiRienzo 2009, Yasuda 2010, Parsiegla 2012, Ershova 2017, Song 2022]; dornase alpha, recombinant enzyme [Lichtinghagen 2006]; Japanese population [Fujihara 2007]

References:
[Dwyer 1999] Dwyer, A.A.; Huang, A.J.; Pan, C.Q.; Lazarus, R.A. Expression and characterization of a DNase I-Fc fusion enzyme (1999), J. Biol. Chem., 274, 9738-9743.
[Felten 1999] Felten, C.; Quan, C.P.; Chen, A.B.; Canova-Davis, E.; McNerney, T.; Goetzinger, W.K.; Karger, B.L. Use of acidic and basic pH and calcium ion addition in the capillary zone electrophoretic characterization of recombinant human deoxyribonuclease, a complex phosphoglycoprotein (1999), J. Chromatogr., 853, 295-308.
[Takeshita 1997] Takeshita, H.; Yasuda, T.; Nakajima, T.; Hosomi, O.; Nakashima, Y.; Kishi, K. Mouse deoxyribonuclease I (DNase I): biochemical and immunological characterization, cDNA structure and tissue distribution (1997), Biochem. Mol. Biol. Int., 42, 65-75.
[Pan 1997] Pan, C.Q.; Lazarus, R.A. Engineering hyperactive variants of human deoxyribonuclease I by altering its functional mechanism (1997), Biochemistry, 36, 6624-6632.
[Yasuda 1990] Yasuda, T.; Awazu, S.; Sato, W.; Iida, R.; Tanaka, Y.; Kishi, K. Human gentically polymorphic deoxyribonuclease: purification, characterization, and multiplicity of urine deoxyribonuclease I (1990), J. Biochem., 108, 393-398.
[Ito 1984] Ito, K.; Minamiura, N.; Yamamato, T. Human urine DNase I: Immunological identity with human pancreatic DNase I, and enzyme and proteochemical properties of the enzyme (1984), J. Biochem., 95, 1399-1406.
[Love 1979] Love, J.D.; Hewitt, R.R. The realtionship between human serum and human pancreatic DNase I (1979), J. Biol. Chem., 254, 12588-12594.
[Murai 1978] Murai, K.; Yamanaka, M.; Akagi, K.; Anai, M.; Mukai, T.; Omae, T. Purification and properties of deoxyribonuclease from human urine (1978), Biochim. Biophys. Acta, 517, 186-194.
[Funakoshi 1977] Funakoshi, A.; Tsubota, Y.; Wakasugi, H.; Ibayashi, H.; Takagi, Y. Purification and properties of human pancreatic deoxyribonuclease I (1977), J. Biochem., 82, 1771-1777.
[Yusifov 2000] Yusifov, T.N.; Abduragimov, A.R.; Gasymov, O.K.; Glasgow, B.J. Endonuclease activity in lipocalins (2000), Biochem. J., 347, 815-819.
[Shiokawa 2001] Shiokawa, D.; Tanuma, S. Characterization of human DNase I family endonucleases and activation of DNase gamma during apoptosis (2001), Biochemistry, 40, 143-152.
[Yatouji 2000] Yatouji, S.; Liautaud-Roger, F.; Dufer, J. Nuclear chromatin texture and sensitivity to DNase I in human leukaemic CEM cells incubated with nanomolar okadaic acid (2000), Cell Prolif., 33, 51-62.
[Tsutsumi 2002] Tsutsumi, S.; Kaneko, Y.; Asao, T.; Kuwano, H.; Kudo, S.; Takeshita, H.; Yasuda, T.; Kishi, K. DNase I is present in the chief cells of human and rat stomachs (2002), Histochem. J., 33, 531-535.
[Babina 2004] Babina, S.E.; Kanyshkova, T.G.; Buneva, V.N.; Nevinsky, G.A. Lactoferrin is the major deoxyribonuclease of human milk (2004), Biochemistry (Moscow), 69, 1006-1015.
[Baranovskii 2004] Baranovskii, A.G.; Buneva, V.N.; Nevinsky, G.A. Human deoxyribonucleases (2004), Biochemistry (Moscow), 69, 587-601.
[Kawai 2004] Kawai, Y.; Yoshida, M.; Arakawa, K.; Kumamoto, T.; Morikawa, N.; Masamura, K.; Tada, H.; Ito, S.; Hoshizaki, H.; Oshima, S.; Taniguchi, K.; Terasawa, H.; Miyamori, I.; Kishi, K.; Yasuda, T. Diagnostic use of serum deoxyribonuclease I activity as a novel early-phase marker in acute myocardial infarction (2004), Circulation, 109, 2398-2400.
[Fujihara 2006b] Fujihara, J.; Hieda, Y.; Xue, Y.; Nakagami, N.; Imamura, S.; Takayama, K.; Kataoka, K.; Takeshita, H. Actin-inhibition and folding of vertebrate deoxyribonuclease I are affected by mutations at residues 67 and 114 (2006), Comp. Biochem. Physiol. B, 143, 70-75.
[Oliveri 2004] Oliveri, M.; Daga, A.; Lunardi, C.; Navone, R.; Millo, R.; Puccetti, A. DNase I behaves as a transcription factor which modulates fas expression in human cells (2004), Eur. J. Immunol., 34, 273-279.
[Chhabra 2005] Chhabra, D.; Nosworthy, N.J.; dos Remedios, C.G. The N-terminal fragment of gelsolin inhibits the interaction of DNase I with isolated actin, but not with the cofilin-actin complex (2005), Proteomics, 5, 3131-3136.
[Lichtinghagen 2006] Lichtinghagen, R. Determination of Pulmozyme (dornase alpha) stability using a kinetic colorimetric DNase I activity assay (2006), Eur. J. Pharm. Biopharm., 63, 365-368.
[Cherepanova 2007] Cherepanova, A.; Tamkovich, S.; Pyshnyi, D.; Kharkova, M.; Vlassov, V.; Laktionov, P. Immunochemical assay for deoxyribonuclease activity in body fluids (2007), J. Immunol. Methods, 325, 96-103.
[Fujihara 2007] Fujihara, J.; Takatsuka, H.; Kataoka, K.; Xue, Y.; Takeshita, H. Two deoxyribonuclease I gene polymorphisms and correlation between genotype and its activity in Japanese population (2007), Leg. Med., 9, 233-236.
[Fukano 2009] Fukano, H.; Suzuki, Y. Enzymatic conversion of long DNA to small DNA fragments for the construction of short hairpin RNA expression libraries (2009), Anal. Biochem., 385, 80-84.
[Martínez Valle 2008] Martínez Valle, F.; Balada, E.; Ordi-Ros, J.; Vilardell-Tarres, M. DNase 1 and systemic lupus erythematosus (2008), Autoimmun. Rev., 7, 359-363.
[Fujihara 2008] Fujihara, J.; Yasuda, T.; Kunito, T.; Fujii, Y.; Takatsuka, H.; Moritani, T; Takeshita, H. Two N-linked glycosylation sites (Asn18 and Asn106) are both required for full enzymatic activity, thermal stability, and resistance to proteolysis in mammalian deoxyribonuclease I (2008), Biosci. Biotechnol. Biochem., 72, 3197-3205.
[Takeshita 2009] Takeshita, H.; Soejima, M.; Koda, Y.; Yasuda, T.; Takatsuka, H.; Fujihara, J. Gln222Arg (A2317G) polymorphism in the deoxyribonuclease I gene exhibits ethnic and functional differences (2009), Clin. Chem. Lab. Med., 47, 51-55.
[Napirei 2009] Napirei, M.; Ludwig, S.; Mezrhab, J.; Klöckl, T.; Mannherz, H.G. Murine serum nucleases - contrasting effects of plasmin and heparin on the activities of DNase1 and DNase1-like 3 (DNase1/3) (2009), FEBS J., 276, 1059-1073.
[DiRienzo 2009] DiRienzo, J.M.; Cao, L.; Volgina, A.; Bandelac, G.; Korostoff, J.. Functional and structural characterization of chimeras of a bacterial genotoxin and human type I DNAse (2009), FEMS Microbiol. Lett., 291, 222-231.
[Boyano 2008b] Boyano, M.D.; Andollo, N.; Zalduendo, M.M.; Aréchaga, J. Association between practice patterns and body mass index percentile in infants and young children with cystic fibrosis (2008), J. Cyst. Fibros., 7, 385-390.
[Krasnorutskii 2008] Krasnorutskii, M.A.; Buneva, V.N.; Nevinsky, G.A. Immunization of rabbits with DNase I produces polyclonal antibodies with DNase and RNase activities (2008), J. Mol. Recognit., 21, 233-242.
[Zhao 2008] Zhao, W.; Lam, J.C.; Chiuman, W.; Brook, M.A.; Li, Y. Enzymatic cleavage of nucleic acids on gold nanoparticles: a generic platform for facile colorimetric biosensors (2008), Small, 4, 810-816.
[Wahlberg 2009] Wahlberg, K.; Jiang, J.; Rooks, H.; Jawaid, K.; Matsuda, F.; Yamaguchi, M.; Lathrop, M.; Thein, S.L.; Best, S. The HBS1L-MYB intergenic interval associated with elevated HbF levels shows characteristics of a distal regulatory region in erythroid cells (2009), Blood, 114, 1254-1262.
[Yasuda 2010] Yasuda, T.; Ueki, M.; Takeshita, H.; Fujihara, J.; Kimura-Kataoka, K.; Iida, R.; Tsubota, E.; Soejima, M.; Koda, Y.; Kato, H.; Panduro, A. A biochemical and genetic study on all non-synonymous single nucleotide polymorphisms of the gene encoding human deoxyribonuclease I potentially relevant to autoimmunity (2010), Int. J. Biochem. Cell Biol., 42, 1216-1225.
[Dou 2013] Dou, Y.; Yang, X. Novel high-sensitive fluorescent detection of deoxyribonuclease I based on DNA-templated gold/silver nanoclusters (2013), Anal. Chim. Acta, 784, 53-58.
[Parsiegla 2012] Parsiegla, G.; Noguere, C.; Santell, L.; Lazarus, R.A.; Bourne, Y. The structure of human DNase I bound to magnesium and phosphate ions points to a catalytic mechanism common to members of the DNase I-like superfamily (2012), Biochemistry, 51, 10250-10258.
[Skiljevic 2013] Skiljevic, D.; Jeremic, I.; Nikolic, M.; Andrejevic, S.; Sefik-Bukilica, M.; Stojimirovic, B.; Bonaci-Nikolic, B. Serum DNase I activity in systemic Lupus erythematosus: correlation with immunoserological markers, the disease activity and organ involvement (2013), Clin. Chem. Lab. Med., 51, 1083-1091.
[Zhu 2014] Zhu, B.; Gong, Y.; Chen, P.; Zhang, H.; Zhao, T.; Li, P. Increased DNase I activity in diabetes might be associated with injury of pancreas (2014), Mol. Cell. Biochem., 393, 23-32.
[Ershova 2017] Ershova, E.; Sergeeva, V.; Klimenko, M.; Avetisova, K.; Klimenko, P.; Kostyuk, E.; Veiko, N.; Veiko, R.; Izevskaya, V.; Kutsev, S.; Kostyuk, S. Circulating cell-free DNA concentration and DNase I activity of peripheral blood plasma change in case of pregnancy with intrauterine growth restriction compared to normal pregnancy (2017), Biomed. Rep., 7, 319-324 .
[Song 2022] Song, X.; Song, X.; Lai, W.; Wang, H. Hyperactive DNA cutting for unbiased UHPLC-MS/MS quantification of epigenetic DNA marks by engineering DNase I mutants (2022), Anal. Chem., 94, 17670-17676.